UGT1A10 (Homo sapiens): relations recorded in Recon X
Pathway Commons derived these pairs by rule from the database's reactions. Any PMIDs belong to those reactions, and may not test the pair.

UGT1A10 catalyses a step that follows the step catalysed by AKR1C4 [PMID 7650035, 9295054, 11300766, 14643063, 15117964]; CYP26B1 [PMID 8295481, 10823918, 12091498]; EPHX1 [PMID 10933884]; HSD17B2 [PMID 8099587, 9295054, 11300766, 15117964, 15472229, 16054388]; HSD17B3 [PMID 9295054, 11300766, 12429500, 15117964]; HSD17B7 [PMID 9295054, 12732193, 15117964, 15472229, 16054388]; SLC35D1 [PMID 1339448, 1503811, 2229315, 2627761, 3090812, 3988241 and 21 more]; STS [PMID 2668275, 2765556, 2969800, 3988241, 6957717, 7263841 and 7 more].
UGT1A10 catalyses a step that precedes the step catalysed by FASN [PMID 9295054, 15117964, 16847695, 16983557].
UGT1A10 controls consumption of 17beta-estradiol [PMID 9295054, 15117964, 15472229]; 3,3',5-triiodo-L-thyronine [PMID 7263841, 8405382]; 3,3'-diiodo-L-thyronine [PMID 7263841]; 3,5-Diiodothyronine [PMID 3988241, 7263841, 8333863]; 3alpha-hydroxy-5beta-androstan-17-one [PMID 9295054, 15117964]; 9-cis-retinoate [PMID 8295481]; L-thyroxine [PMID 7263841, 8405382]; N-hydroxy-MeIQx [PMID 10537291]; UDP-alpha-D-glucuronate(3-) [PMID 1339448, 1503811, 2229315, 2627761, 3090812, 3988241 and 24 more]; all-trans-retinoate [PMID 9295054, 15117964]; androsterone [PMID 9295054, 11300766, 14643063, 15117964]; bilirubin(2-) [PMID 9295054, 15117964]; estriol [PMID 8333863, 9295054, 11300766, 15117964]; estrone [PMID 9295054, 15117964, 15472229]; isotretinoin [PMID 1503811, 10702251, 14704335]; testosterone [PMID 9295054, 11300766, 15117964].
UGT1A10 controls production of 1-O-all-trans-retinoyl-beta-glucuronic acid [PMID 1503811, 9295054, 14704335, 15117964]; 10-Hydroxy-octadec-12Z-enoate-9-beta-D-glucuronide [PMID 10933884]; 12-Hydroxy-13-O-D-glucuronoside-octadec-9Z-enoate [PMID 10933884]; 12-O-D-Glucuronoside-13-hydroxyoctadec-9Z-enoate [PMID 10933884]; 17beta-estradiol 3-glucosiduronic acid [PMID 9295054, 15117964]; 3alpha-hydroxy-5beta-androstan-17-one 3-glucosiduronic acid [PMID 9295054, 15117964]; 4-Oxo-9-cis-retinoyl-beta-glucuronide [PMID 8295481]; 9-Hydroxy-10-O-D-glucuronoside-12Z-octadecenoate [PMID 10933884]; 9-cis-retinoyl-beta-D-glucuronide [PMID 8295481]; UDP(3-) [PMID 1339448, 1503811, 2229315, 2627761, 3090812, 3988241 and 21 more]; androsterone 3-glucosiduronic acid [PMID 9295054, 11300766, 14643063, 15117964]; bis(beta-glucosyluronate)bilirubin [PMID 9295054, 15117964]; estriol 16-O-(beta-D-glucuronide) [PMID 8333863, 9295054, 11300766, 15117964]; estrone 3-O-(beta-D-glucuronide) [PMID 9295054, 15117964]; rac-4-Hydroxy-4-O-(beta-D-glucuronide)-all-trans-retinyl acetate [PMID 10702251]; rac-5,6-Epoxy-retinoyl-beta-D-glucuronide [PMID 10702251]; testosterone 17-glucosiduronic acid [PMID 9295054, 11300766, 15117964].